Regulated operon: mta
Organism: Bacillus subtilis 168
Source: DBTBS 4.1

Genes
Genes Synonyms Direction Genome position Function COG ID
mta ywnD - 3764133..3764906 COG0789K

Operon evidence: upstream and downstream gene are on the opposite strand
Reference: Presecan E, et al. (1997), Genbank Y08559

Promoters

Binding factor Regulation Location Absolute position Binding seq.(cis-element) Experimental evidence
Mta Positive -35:-13 3764934..3764956 GACCCTAACGTTGCGTGATTGTT Baranova NN, et al. (1999): NB FT
SigA Promoter -41:+4 3764918..3764962 GGGATTGACCCTAACGTTGCGTGATTGTTTACGATAAAAAAGAGG Baranova NN, et al. (1999): RO

Terminator

Terminator sequence Absolute position Position from stop codon Free energy [kcal/mol] Downstream of
GAAAACCCCCGGCCGTAAAGGCCGGGGGTTTACGCATCTTATA
     >>>>>>>>>     <<<<<<<<<
3764123..3764145
-12..10
-24.3
mta
